EMSY (chromosome 11 open reading frame 30)
Signalling relations curated in SPIKE. Organism: Homo sapiens.

Interacts with: BRCA2 (IP) [PMID 14651845]; FHL2 (IP) [PMID 16713569]